Metabolic pathways (part 13 of 19)
Source: KEGG, through Pathway Commons. Organism: Homo sapiens.
The pairs below are inferred automatically from reactions and complexes. Any citations are for those, not for the pair itself.

Relations between its molecules:
5beta-cholestane-3alpha,7alpha,12alpha-triol is used to produce 5beta-cholestane-3alpha,7alpha,12alpha,26-tetrol [PMID 271969, 1591235, 1708392, 2019602, 4026854, 7077149 and 1 more]; 7alpha,12alpha-dihydroxy-5beta-cholestan-3-one [PMID 1591235, 3459552].
dGTP is used to produce ATP, CMP, dGDP, uridine 5'-monophosphate.
selane is used to produce L-selenocysteine, Selenophosphate, adenosine 5'-monophosphate, hydrogen donor.
1,4-benzoquinone is used to produce (S)-1-Pyrroline-5-carboxylic acid, fumaric acid, hydroquinone, orotic acid.
lanosterol is used to produce (S)-2,3-epoxysqualene, formic acid; 4,4-dimethyl-5alpha-cholesta-8,14,24-trien-3beta-ol [PMID 2007571, 3771545, 7946524, 8619637, 10405341, 11111101 and 2 more].
carbon dioxide is used to produce carbamoyl phosphate.
3-methyl-2-oxobutanoic acid is used to produce 2-methyl-1-hydroxypropylthiamine diphosphate, L-valine, [Dihydrolipoyllysine-residue (2-methylpropanoyl)transferase] S-(2-methylpropanoyl)dihydrolipoyllysine, pyruvic acid.
N(2)-acetyl-L-ornithine is used to produce L-ornithine, N-Acetyl-L-glutamate, acetic acid.
3-Oxotetradecanoyl-[acp] is used to produce 5-(N,N-hexamethylene)amiloride.
CMP-N-acetyl-beta-neuraminic acid is used to produce (3S)-citryl-CoA, 1,4-bis(2-ethylhexyl) sulfosuccinate, 1-acylglycerophosphoinositol, CMP, CTP, GM1b, MSGG, N-acetylneuraminyl-(2->8)-N-acetylneuraminyl-(2->8)-N-acetylneuraminyl-(2->3)-beta-D-galactosyl-(1->4)-beta-D-glucosyl-(1<->1')-N-acylsphingosine, Neu5Ac, alpha-N-acetylneuraminyl-(2->3)-beta-D-galactosyl-(1->3)-N-acetyl-alpha-D-galactosaminyl group, alpha-N-acetylneuraminyl-(2->3)-beta-D-galactosyl-(1->4)-beta-D-glucosyl-(1<->1')-ceramide, alpha-Neu5Ac-(2->3)-beta-D-Gal-(1->3)-beta-D-GalNAc-(1->4)-[alpha-Neu5Ac-(2->8)-alpha-Neu5Ac-(2->3)]-beta-D-Gal-(1->4)-beta-D-Glc-(1<->1')-Cer, alpha-Neu5Ac-(2->8)-alpha-Neu5Ac-(2->3)-beta-Gal-(1->3)-beta-GalNAc-(1->4)-[alpha-Neu5Ac-(2->3)]-beta-Gal-(1->4)-beta-Glc-(1<->1')-Cer, alpha-Neu5Ac-(2->8)-alpha-Neu5Ac-(2->3)-beta-Gal-(1->3)-beta-GalNAc-(1->4)-beta-Gal-(1->4)-beta-Glc-(1<->1')-Cer, alpha-Neu5Ac-(2->8)-alpha-Neu5Ac-(2->3)-beta-Gal-D-(1->3)-beta-D-GalNAc-(1->4)-[alpha-Neu5Ac-(2->8)-alpha-Neu5Ac-(2->3)]-beta-D-Gal-(1->4)-beta-D-Glc-(1<->1')-Cer, alpha-Neu5NAc-(2->8)-alpha-Neu5NAc-(2->3)-beta-D-Gal-(1->4)-beta-D-Glc-(1<->1')-Cer, alpha-NeuNAc-(2->3)-beta-D-Gal-(1->3)-beta-D-GalNAc-(1->4)-[alpha-NeuNAc-(2->3)]-beta-D-Gal-(1->4)-beta-D-Glc-(1<->1')-Cer, alpha-Neup5NAc-(2->3)-beta-D-Galp-(1->4)-beta-D-GlcpNAc-(1->3)-beta-D-Galp-(1->4)-beta-D-Glcp-(1<->1')-Cer, cytidine 5'-monophosphate.
alpha-N-acetylneuraminyl-(2->3)-beta-D-galactosyl-(1->3)-N-acetyl-alpha-D-galactosaminyl group is used to produce 1,4-bis(2-ethylhexyl) sulfosuccinate, CMP, CMP-N-acetyl-beta-neuraminic acid, T antigen, cytidine 5'-monophosphate.
sphinganine is used to produce 3-dehydrosphinganine.
pregnenolone is used to produce acceptor; progesterone [PMID 16023337]; 17alpha-hydroxypregnenolone [PMID 7893148, 10406467].
isopentenyl diphosphate is used to produce (R)-5-diphosphomevalonic acid, 2-trans,6-trans,10-trans-geranylgeranyl diphosphate, ATP, prenyl diphosphate.
1D-myo-inositol 1,4,5-trisphosphate is used to produce 1-phosphatidyl-1D-myo-inositol 4,5-bisphosphate, 1D-myo-inositol 1,4-bisphosphate, IP4.
5alpha-cholest-8-en-3beta-ol is used to produce 5alpha-cholest-7-en-3beta-ol [PMID 4475632, 5810070, 10391218, 10391219, 11111101, 12133002 and 2 more].
spermidine is used to produce S-adenosylmethioninamine; putrescine [PMID 8584670, 12398765, 18480266].
1-acylglycerophosphoinositol is used to produce 1-alkyl-sn-glycero-3-phosphoethanolamine, GDP.
L-selenocysteine is used to produce L-alanine, acceptor; selane [PMID 1483038, 20164179].
L-methionine is used to produce 4-methylthio-2-oxobutanoic acid, 5-methyltetrahydrofolic acid, 5-methyltetrahydropteroyltri-L-glutamic acid, L-glutamic acid, L-homocysteine, S-Adenosyl-L-methionine, coproporphyrinogen III.
preuroporphyrinogen is used to produce porphobilinogen, uroporphyrinogen III.
hypotaurine is used to produce 3-sulfino-L-alanine, cysteamine.
quinolinic acid is used to produce nicotinic acid D-ribonucleotide.
S-adenosyl-L-homocysteine is used to produce 2-Polyprenyl-3-methyl-5-hydroxy-6-methoxy-1,4-benzoquinone, 2-Polyprenyl-6-methoxy-1,4-benzoquinone, 2-hexaprenyl-6-methoxy-1,4-benzoquinone, 3,4-dihydroxymandelic acid, 3-demethylubiquinone-8, 3-hexaprenyl-4,5-dihydroxybenzoic acid, C17554, N-acetylserotonin, S-Adenosyl-L-methionine, nicotinamide, phosphatidylethanolamine; guanidinoacetic acid [PMID 2001229]; L-homocysteine [PMID 2596825, 12590576].
uridine 5'-monophosphate is used to produce UDP-N-acetyl-alpha-D-glucosamine, dolichyl phosphate.
3-ureidoisobutyric acid is used to produce 3-aminoisobutyric acid, 5,6-dihydrothymine, ammonia.
uridine is used to produce IDP, UDP, alpha-D-ribose 1-phosphate, dADP, dCDP, dGDP, dTDP, dUDP, uridine 5'-monophosphate; uracil [PMID 7488099, 11278417, 12084455, 12849978, 19291308].
adenine is used to produce adenosine [PMID 6087295, 9305963].
pyridoxine is used to produce Pyridoxal; hydrogen peroxide [PMID 6088736, 9601034]; pyridoxine 5'-phosphate [PMID 10987144, 15249053].
CDP-ethanolamine is used to produce 1-(alk-1-enyl)-2-acyl-sn-glycero-3-phosphoethanolamine, 1-alkyl-2-acyl-sn-glycero-3-phosphoethanolamine, CMP, phosphatidylethanolamine.
orotic acid is used to produce (S)-dihydroorotic acid, 1,4-benzoquinone, fumaric acid.
1-phosphatidyl-1D-myo-inositol is used to produce 1-phosphatidyl-1D-myo-inositol 3-phosphate, 1-phosphatidyl-1D-myo-inositol 4-phosphate, 6-(N-acetyl-alpha-D-glucosaminyl)-1-phosphatidyl-1D-myo-inositol, CDP-diacylglycerol, UDP, myo-inositol.
guanosine is used to produce guanine [PMID 2104852, 3029074, 6087295, 6771276, 9305963]; alpha-D-ribose 1-phosphate, guanosine 5'-monophosphate.
chenodeoxycholic acid is used to produce adenosine 5'-monophosphate, chenodeoxycholoyl-CoA.
ADP is used to produce ATP, alpha-D-glucose 6-phosphate, guanosine 5'-monophosphate; adenosine 5'-monophosphate [PMID 195572, 8843353, 8955160, 9434148, 9676430, 11278936 and 1 more].
tryptamine is used to produce L-tryptophan.
melatonin is used to produce N-acetylserotonin, S-Adenosyl-L-methionine.
1-methylnicotinamide is used to produce N-methyl-4-pyridone-3-carboxamide, N-methyl-6-pyridone-3-carboxamide, S-Adenosyl-L-methionine, hydrogen peroxide, nicotinamide.
corticosterone is used to produce oxidized adrenodoxin; 18-hydroxycorticosterone [PMID 2256920, 2592361].
L-tryptophan is used to produce 3-(indol-3-yl)pyruvic acid, L-glutamic acid, ammonia, hydrogen peroxide, tryptamine.
Each of 3-hexaprenyl-4-hydroxy-5-methoxybenzoic acid, 3-Polyprenyl-4-hydroxy-5-methoxybenzoate is used to produce 3-hexaprenyl-4,5-dihydroxybenzoic acid, C17554, S-Adenosyl-L-methionine.
formaldehyde is used to produce 1,7-dimethylxanthine, Cytochrome cL, caffeine, hydrogen peroxide, sarcosine; methanol [PMID 9806434, 11128434, 11762128, 12592711].
tRNA containing 6-isopentenyladenosine is used to produce prenyl diphosphate, transfer RNA.
glutathione is used to produce ATP, L-cysteinylglycine, L-gamma-glutamyl-L-cysteine, L-glutamic acid, glycine.
nucleoside 5'-diphosphate is used to produce nucleoside 5'-triphoshate, pyruvic acid.
gamma-aminobutyric acid is used to produce 4-guanidinobutanoic acid, L-glutamic acid, L-ornithine.
S(8)-aminomethyldihydrolipoylprotein is used to produce (6R)-5,10-methylenetetrahydrofolic acid, ammonia; dihydrolipoylprotein [PMID 15355973].
glyoxylic acid is used to produce 2-oxoglutaric acid, 3-hydroxypyruvic acid, ferricytochrome c, glycine, glycolic acid, pyruvic acid.
1-O-(alk-1-enyl)-2-O-acylglycerol is used to produce 1-(alk-1-enyl)-2-acyl-sn-glycero-3-phosphoethanolamine, CMP.
reduced adrenodoxin is used to produce (22R)-22-hydroxycholesterol, 18-hydroxycorticosterone, 20-hydroxycholesterol, 4-methylpentanal, oxidized adrenodoxin, pregnenolone.
NADH is used to produce NAD, NADPH.
creatine is used to produce N-phosphocreatine, S-Adenosyl-L-methionine; guanidinoacetic acid [PMID 2001229].
L-saccharopine is used to produce 2-oxoglutaric acid, L-allysine, L-glutamic acid, L-lysine.
ferrocytochrome c is used to produce (S)-lactic acid, ethanol, ferricytochrome c, glycine.
6-O-phosphono-D-glucono-1,5-lactone is used to produce 6-phospho-D-gluconic acid, beta-D-glucose 6-phosphate.
L-kynurenine is used to produce L-glutamic acid; 3-hydroxy-L-kynurenine [PMID 9237672, 10672018]; 4-(2-aminophenyl)-2,4-dioxobutanoic acid [PMID 7883047, 8294935, 13069505, 15364907, 16376499, 18056995 and 1 more].
beta-alanine is used to produce 3-Oxopropanoate, L-alanine, L-glutamic acid, N-carbamoyl-beta-alanine.
ADP-D-ribose is used to produce H2O, NAD.
11-deoxycorticosterone is used to produce corticosterone [PMID 1741400, 2592361]; oxidized ferredoxin.
1-acyl-sn-glycerol 3-phosphate is used to produce 1-monoglyceride, ATP, acyl-CoA, sn-glycerol 3-phosphate.
L-alanine is used to produce glycine [PMID 1703535, 9038835, 9783918, 15240345]; 3-hydroxy-L-kynurenine, L-aspartic acid, L-phenylalanine, L-selenocysteine, L-serine, L-tyrosine, L-valine, ammonia, beta-alanine, hydrogen donor, pyruvic acid.
leukotriene C4 is used to produce 5-L-glutamyl amino acid; leukotriene D4 [PMID 6122208, 21447318].
beta-D-galactosyl-(1->4)-N-acetyl-beta-D-glucosaminyl-(1->3)-beta-D-galactosyl-(1->4)-beta-D-glucosylceramide is used to produce 1-O-alkyl-2-O-arachidonoyl-sn-glycero-3-phosphocholine, CMP, GDP, UDP, beta-D-GlcpNAc-(1->3)-beta-D-Galp-(1->4)-beta-D-GlcpNAc-(1->3)-beta-D-Galp-(1->4)-beta-D-Glcp-(1<->1')-Cer, cytidine 5'-monophosphate; alpha-L-Fuc-(1->2)-beta-D-Gal-(1->4)-beta-D-GlcNAc-(1->3)-beta-D-Gal-(1->4)-beta-D-Glc-(1->1')-Cer [PMID 2118655]; alpha-Neup5NAc-(2->3)-beta-D-Galp-(1->4)-beta-D-GlcpNAc-(1->3)-beta-D-Galp-(1->4)-beta-D-Glcp-(1<->1')-Cer [PMID 10206952].
GDP-L-fucose is used to produce 1-O-alkyl-2-O-arachidonoyl-sn-glycero-3-phosphocholine, 1-alkyl-sn-glycero-3-phosphoethanolamine, GDP, N(4)-\{N-acetyl-beta-D-glucosaminyl-(1->2)-alpha-D-mannosyl-(1->3)-[N-acetyl-beta-D-glucosaminyl-(1->2)-alpha-D-mannosyl-(1->6)]-beta-D-mannosyl-(1->4)-N-acetyl-beta-D-glucosaminyl-(1->4)-[alpha-L-fucosyl-(1->6)]-N-acetyl-beta-D-glucosaminyl\}-L-asparagine, alpha-D-Gal-(1->3)-[alpha-L-Fuc-(1->2)]-beta-D-Gal-(1->3)-[alpha-L-Fuc-(1->4)]-beta-D-GlcNAc-(1->3)-beta-D-Gal-(1->4)-beta-D-Glc-(1->1')-Cer, alpha-D-GalNAc-(1->3)-[alpha-L-Fuc-(1->2)]-beta-D-Gal-(1->3)-[alpha-L-Fuc-(1->4)]-beta-D-GlcNAc-(1->3)-beta-D-Gal-(1->4)-beta-D-Glc-(1->1')-Cer, alpha-Fuc-(1->2)-[alpha-Fuc-(1->2)-beta-Gal-(1->3)-alpha-GalNAc-(1->3)]-beta-Gal-(1->4)-beta-GlcNAc-(1->3)-beta-Gal-(1->4)-beta-Glc-(1<->1')-Cer, alpha-L-Fuc-(1->2)-beta-D-Gal-(1->3)-[alpha-L-Fuc-(1->4)]-beta-D-GlcNAc-(1->3)-beta-D-Gal-(1->4)-beta-D-Glc-(1->1')-Cer, alpha-L-Fuc-(1->2)-beta-D-Gal-(1->3)-beta-D-GlcNAc-(1->3)-beta-D-Gal-(1->4)-beta-D-Glc-(1->1')-Cer, alpha-L-Fuc-(1->2)-beta-D-Gal-(1->4)-[alpha-L-Fuc-(1->3)]-beta-D-GlcNAc-(1->3)-beta-D-Gal-(1->4)-beta-D-Glc-(1->1')-Cer, alpha-L-Fuc-(1->2)-beta-D-Gal-(1->4)-beta-D-GlcNAc-(1->3)-beta-D-Gal-(1->4)-beta-D-Glc-(1->1')-Cer, alpha-Neu5Ac-(2->3)-beta-D-Gal (1->4)-[alpha-L-Fuc-(1->3)]-beta-D-GlcNAc-(1->3)-beta-D-Gal-(1->4)-beta-D-Glc-(1<->1')-Cer.
dTMP is used to produce dTDP.
riboflavin is used to produce CDP, FMN.
(S)-dihydroorotic acid is used to produce N-carbamoyl-L-aspartic acid, hydroquinone, orotic acid, succinic acid.
progesterone is used to produce 5beta-pregnane-3,20-dione, acceptor, pregnenolone; 11-deoxycorticosterone [PMID 3038528, 3487786, 16541276, 18381579, 18381580].
6-(alpha-D-glucosaminyl)-1-phosphatidyl-1D-myo-inositol is used to produce 6-(N-acetyl-alpha-D-glucosaminyl)-1-phosphatidyl-1D-myo-inositol, 6-(alpha-D-glucosaminyl)-O-acyl-1-phosphatidyl-1D-myo-inositol, coenzyme A.
L-aspartic acid is used to produce (N(omega)-L-arginino)succinic acid, L-alanine, L-asparagine, L-glutamic acid, SAICAR, adenosine 5'-monophosphate, beta-alanine, oxaloacetic acid.
(R)-3-hydroxybutyric acid is used to produce acetoacetic acid [PMID 1639787].
acetyl-[acyl-carrier protein] is used to produce acetoacetyl-[acp], holo-[acyl-carrier protein].
N-acetyl-beta-D-glucosaminyl-(1->3)-beta-D-galactosyl-(1->4)-beta-D-glucosylceramide(d18:1(4E)) is used to produce beta-D-galactosyl-(1->4)-N-acetyl-beta-D-glucosaminyl-(1->3)-beta-D-galactosyl-(1->4)-beta-D-glucosylceramide [PMID 10072769]; UDP, beta-D-Gal-(1->3)-beta-D-GlcNAc-(1->3)-beta-D-Gal-(1->4)-beta-D-Glc-(1<->1')-Cer.
5-O-phosphono-alpha-D-ribofuranosyl diphosphate is used to produce 5'-xanthylic acid, IMP, guanosine 5'-monophosphate, nicotinic acid D-ribonucleotide.
L-serine is used to produce 3-dehydrosphinganine, 3-hydroxypyruvic acid, O-phospho-L-serine, Phosphatidylserine, choline, coenzyme A, ethanolamine; glycine [PMID 8505317, 8611185, 9038835]; L-alanine [PMID 6469715, 9783918, 10347152, 10960483]; L-cystathionine [PMID 681363, 9790750].
3alpha-hydroxy-5beta-pregnan-20-one is used to produce 5beta-pregnane-3,20-dione.
D-xylulose is used to produce D-xylulose 5-phosphate.
putrescine is used to produce 5'-S-methyl-5'-thioadenosine, L-ornithine, N-acetylputrescine, agmatine, coenzyme A, spermidine.
2-phosphoglycolic acid is used to produce glycolic acid.
xylitol is used to produce L-xylulose [PMID 6821187, 11882650, 13373783].
nicotinamide is used to produce H2O, NAD; S-adenosyl-L-homocysteine [PMID 8182091]; 1-methylnicotinamide [PMID 1711890, 8182091, 8575745, 17641676, 24717514].
N-methylputrescine is used to produce 1-methylpyrrolinium, ammonia, hydrogen peroxide.
5alpha-cholest-7-en-3beta-ol is used to produce 5alpha-cholesta-7,24-dien-3beta-ol [PMID 7946524]; 5alpha-cholest-8-en-3beta-ol [PMID 4475632, 5810070, 11111101, 12133002]; cholesta-5,7-dien-3beta-ol [PMID 10344195, 12189593, 12812989, 14404284, 26114596].
2'-deoxyguanosine is used to produce 2'-deoxyguanosine 5'-monophosphate, 2-Deoxy-D-ribose 1-phosphate; guanine [PMID 2104852, 3029074, 6087295, 6771276, 9305963].
2,5-dihydroxybenzoic acid is used to produce 2,5-dihydroxybenzaldehyde.
L-isoleucine is used to produce (S)-3-methyl-2-oxovaleric acid, ammonia, hydrogen peroxide.
L-asparagine is used to produce ATP, L-aspartic acid, ammonia.
1-alkylglycerone 3-phosphate is used to produce 1-acylglycerone 3-phosphate, long-chain fatty alcohol.
UDP-alpha-D-glucuronic acid is used to produce (2S)-2-hydroxy monocarboxylic acid, Glucuronide, UDP, UDP-alpha-D-xylose, beta-D-GlcpA-(1->3)-beta-D-Galp-(1->3)-beta-D-Galp-(1->4)-beta-D-Xylp, GlcA-GlcNAc-GlcA-Gal-Gal-Xyl-Ser (heparan chain).
IMP is used to produce 5'-xanthylic acid, 5-O-phosphono-alpha-D-ribofuranosyl diphosphate, D-Ribose 5-phosphate, hypoxanthine, inosine.
L-proline is used to produce (S)-1-Pyrroline-5-carboxylic acid, Hydroxyproline, hydroquinone, succinic acid.
L-glutamic 5-semialdehyde is used to produce 2-oxoglutaric acid, L-ornithine.
CDP is used to produce CTP, dCDP, dolichol, riboflavin, thioredoxin disulfide.
Each of 6-lactoyl-5,6,7,8-tetrahydropterin, (6R)-L-erythro-6,7-dihydrobiopterin is used to produce 5,6,7,8-Tetrahydro-biopterin.
17alpha-hydroxyprogesterone is used to produce acceptor; 11-deoxycortisol [PMID 3038528, 3487786, 16541276, 18381579, 18381580].
2'-deoxyadenosine is used to produce 2'-deoxyadenosine 5'-monophosphate, ammonia; 2'-deoxyinosine [PMID 3182793, 12381379, 15016824].
estrone is used to produce 17beta-estradiol [PMID 8099587, 12732193, 12943747, 19027824]; 16alpha-hydroxyestrone [PMID 10337002, 12038704].
myo-inositol is used to produce 1-phosphatidyl-1D-myo-inositol, 1D-myo-inositol 3-phosphate, 1D-myo-inositol 4-phosphate, CMP.
5beta-cholestane-3alpha,7alpha,12alpha,26-tetrol is used to produce 3alpha,7alpha,12alpha-trihydroxy-5beta-cholestan-26-al [PMID 1708392, 9660774]; 5beta-cholestane-3alpha,7alpha,12alpha-triol [PMID 271969, 1591235, 4026854, 7077149].
1-phosphatidyl-1D-myo-inositol 3-phosphate is used to produce 1-phosphatidyl-1D-myo-inositol, 1-phosphatidyl-1D-myo-inositol 3,4-bisphosphate, ATP.
N-phosphocreatine is used to produce ATP, creatine.
beta-D-Gal-(1->3)-beta-D-GlcNAc-(1->3)-beta-D-Gal-(1->4)-beta-D-Glc-(1<->1')-Cer is used to produce 1-acylglycerophosphoinositol, CMP, GDP, alpha-L-Fuc-(1->2)-beta-D-Gal-(1->3)-beta-D-GlcNAc-(1->3)-beta-D-Gal-(1->4)-beta-D-Glc-(1->1')-Cer, cytidine 5'-monophosphate.
L-phenylalanine is used to produce (6R)-L-erythro-6,7-dihydrobiopterin, L-alanine, ammonia, hydrogen peroxide, keto-phenylpyruvic acid; L-tyrosine [PMID 3298976, 4074362, 9450897, 10727395].
5'-deoxyadenosine is used to produce S-Adenosyl-L-methionine, coproporphyrinogen III.
nucleoside 5'-triphoshate is used to produce nucleoside 5'-diphosphate, phosphoenolpyruvic acid.
carboxyacetyl-[acyl-carrier protein] is used to produce 3-Oxodecanoyl-[acp], 3-Oxododecanoyl-[acp], 3-Oxohexanoyl-[acp], 3-Oxooctanoyl-[acp], 3-Oxotetradecanoyl-[acp], 3-oxopalmitoyl-[acyl-carrier protein], acetoacetyl-[acp] [PMID 4452359, 6137188, 7567999, 7834997, 8962082, 11750882]; holo-[acyl-carrier protein] [PMID 4452359, 6137188, 7567999, 7834997, 8962082, 11750882 and 3 more].
all-trans-retinol is used to produce all-trans-retinal [PMID 1889753, 2935875, 3013304, 9228021, 9677409, 10329026 and 2 more].
guanosine 5'-monophosphate is used to produce 5'-xanthylic acid, 5-O-phosphono-alpha-D-ribofuranosyl diphosphate, ADP, ATP, GDP, L-glutamine, ammonia, guanine, guanosine.
testosterone is used to produce androst-4-ene-3,17-dione [PMID 10049998].
cytidine 5'-monophosphate is used to produce 7-methylguanosine 5'-phosphate(1+), CMP, CMP-N-acetyl-beta-neuraminic acid, GM1b, T antigen, alpha-N-acetylneuraminosyl-(2->3)-[beta-D-galactosyl-(1->3)-N-acetyl-beta-D-galactosaminyl-(1->4)]-beta-D-galactosyl-(1->4)-beta-D-glucosyl-(1<->1')-N-acylsphingosine, alpha-N-acetylneuraminyl-(2->3)-beta-D-galactosyl-(1->3)-N-acetyl-alpha-D-galactosaminyl group, alpha-N-acetylneuraminyl-(2->3)-beta-D-galactosyl-(1->4)-beta-D-glucosyl-(1<->1')-ceramide, alpha-Neu5Ac-(2->3)-beta-D-Gal-(1->3)-beta-D-GalNAc-(1->4)-[alpha-Neu5Ac-(2->8)-alpha-Neu5Ac-(2->3)]-beta-D-Gal-(1->4)-beta-D-Glc-(1<->1')-Cer, alpha-Neu5NAc-(2->8)-alpha-Neu5NAc-(2->3)-beta-D-Gal-(1->4)-beta-D-Glc-(1<->1')-Cer, alpha-NeuNAc-(2->3)-beta-D-Gal-(1->3)-beta-D-GalNAc-(1->4)-[alpha-NeuNAc-(2->3)]-beta-D-Gal-(1->4)-beta-D-Glc-(1<->1')-Cer, beta-D-Gal-(1->3)-beta-D-GalNAc-(1->4)-[alpha-Neu5Ac-(2->8)-alpha-Neu5Ac-(2->3)]-beta-D-Gal-(1->4)-beta-D-Glc-(1<->1')-Cer, beta-D-Gal-(1->3)-beta-D-GalNAc-(1->4)-beta-D-Gal-(1->4)-beta-D-Glc-(1<->1')-Cer, beta-D-Galp-(1->3)-beta-D-GalpNAc-(1->3)-alpha-D-Galp-(1->4)-beta-D-Galp-(1->4)-beta-D-Glcp-(1<->1')-Cer, beta-D-galactosyl-(1->4)-beta-D-glucosyl-(1<->1)-N-acylsphingosine.
D-ribulose 5-phosphate is used to produce 6-phospho-D-gluconic acid, D-Ribose 5-phosphate.
D-aspartic acid is used to produce L-erythro-4-Hydroxy-glutamic acid, oxaloacetic acid.
hypoxanthine is used to produce IMP, Xanthine; hydrogen peroxide [PMID 1643670, 3010873, 8343533, 8670112, 11993848, 17301077 and 3 more]; inosine [PMID 2104852, 3029074, 6087295, 6771276, 9305963, 14706628].
(2S)-2-hydroxy monocarboxylic acid is used to produce UDP, UDP-alpha-D-glucuronic acid, cystine.
cystine is used to produce (2S)-2-hydroxy monocarboxylic acid, UDP-N-acetylgalactosamine.
D-glyceraldehyde is used to produce D-Fructose 1-phosphate.
GlcA-GlcNAc-GlcA-Gal-Gal-Xyl-Ser (heparan chain) is used to produce UDP, UDP-alpha-D-glucuronic acid, alpha-D-GlcNAc-(1->4)-beta-D-GlcA-(1->4)-alpha-D-GlcNAc-(1->4)-beta-D-GlcA-(1->3)-beta-D-Gal-(1->3)-beta-D-Gal-(1->4)-beta-D-Xyl-(1->3)-L-Ser, alpha-N-Acetyl-D-glucosaminyl-(1->4)-beta-D-glucuronosyl-(1->3)-beta-D-galactosyl-(1->3)-beta-D-galactosyl-(1->4)-beta-D-xylosylproteoglycan.
3-hydroxy-L-kynurenine is used to produce 3-hydroxyanthranilic acid, L-alanine [PMID 9180257]; L-kynurenine.
porphobilinogen is used to produce 5-aminolevulinic acid, ammonia, preuroporphyrinogen.
L-xylulose is used to produce xylitol [PMID 4392213, 6821187, 8722620, 11882650, 13373783, 15103634 and 1 more].
myo-inositol hexakisphosphate is used to produce ATP, myo-inositol 1,3,4,5,6-pentakisphosphate.
2-trans,6-trans-farnesyl diphosphate is used to produce 2-trans,6-trans,10-trans-geranylgeranyl diphosphate, presqualene diphosphate, squalene.
tetrahydropteroyltri-L-glutamic acid is used to produce 5-methyltetrahydropteroyltri-L-glutamic acid, L-homocysteine.
agmatine is used to produce L-arginine, putrescine, urea.
4-(2-aminophenyl)-2,4-dioxobutanoic acid is used to produce 2-oxoglutaric acid, L-kynurenine.
1-(alk-1-enyl)-2-acyl-sn-glycero-3-phosphoethanolamine is used to produce 1-(alk-1-enyl)-sn-glycero-3-phosphoethanolamine, 1-O-(alk-1-enyl)-2-O-acylglycerol, CDP-ethanolamine, O-phosphoethanolamine, acyl-CoA, monocarboxylic acid anion.
L-cystathionine is used to produce 2-oxobutanoic acid, ammonia [PMID 10212249, 19261609]; L-homocysteine, L-serine; L-cysteine [PMID 10727430, 15189131].
glycolic acid is used to produce glyoxylic acid, hydrogen peroxide.
hydrogen donor is used to produce (25S)-3alpha,7alpha,12alpha-Trihydroxy-5beta-cholestan-26-oyl-CoA, (25S)-3alpha,7alpha-Dihydroxy-5beta-cholestanoyl-CoA, 11-deoxycorticosterone, 11-deoxycortisol, 17alpha-hydroxypregnenolone, 5beta-pregnane-3,20-dione, Ceramide, L-alanine, selane, succinic acid; acceptor [PMID 3107223, 3931955, 6406469, 9378846, 10027795, 11050152 and 4 more].
7alpha-hydroxycholesterol is used to produce cholesterol; 7alpha-hydroxycholest-4-en-3-one [PMID 11067870, 12679481].
5'-S-methyl-5'-thioadenosine is used to produce S-adenosylmethioninamine, putrescine.
reduced ferredoxin is used to produce 2-oxoglutaric acid, 5-methyltetrahydrofolic acid, coenzyme A, corticosterone, cortisol, oxidized ferredoxin, pyruvic acid.
L-gamma-glutamyl-L-cysteine is used to produce ATP, L-cysteine, L-glutamic acid, glutathione.
phosphatidylglycerol is used to produce CMP, cardiolipin, glycerol.
1-phosphatidyl-1D-myo-inositol 4-phosphate is used to produce 1-phosphatidyl-1D-myo-inositol, 1-phosphatidyl-1D-myo-inositol 4,5-bisphosphate, ATP; 1-phosphatidyl-1D-myo-inositol 3,4-bisphosphate [PMID 7624799, 9113989, 9286278, 9514948, 9516481, 9830063 and 10 more].
hydrogencarbonate is used to produce (S)-methylmalonyl-CoA, L-glutamic acid, carbamoyl phosphate, malonyl-CoA, oxaloacetic acid; trans-3-methylglutaconyl-CoA [PMID 7356336, 11181649, 11406611, 16023992].
5-aminolevulinic acid is used to produce glycine, porphobilinogen, succinyl-CoA.
GDP is used to produce ADP, ATP, guanosine 5'-monophosphate; GTP [PMID 9853756, 11752597, 17084085].
O-phosphoethanolamine is used to produce 1-(alk-1-enyl)-2-acyl-sn-glycero-3-phosphoethanolamine, ATP, sphingosine 1-phosphate; ethanolamine [PMID 15175005].
L-cysteine is used to produce 3-mercaptopyruvic acid, CMP, L-cysteinylglycine, L-gamma-glutamyl-L-cysteine, L-glutamic acid, N-[(R)-4-phosphopantothenoyl]-L-cysteine, glutamic acid; adenosine 5'-monophosphate [PMID 911815, 1874447, 1998498, 2176490, 2785919, 3170595 and 23 more].
cytidine is used to produce CMP, IDP, UDP, ammonia, dADP, dCDP, dGDP, dTDP, dUDP; uridine [PMID 7923172, 8001985, 8422236, 14744791, 15087440, 15689149].
uracil is used to produce 5,6-dihydrouracil [PMID 1260500, 1512248, 8083224, 8221682]; uridine [PMID 7488099, 11278417, 12084455, 12849978, 19291308].
L-homocysteine is used to produce L-Tetrahydro-folic acid, tetrahydropteroyltri-L-glutamic acid; L-methionine [PMID 8968736, 9013615, 9281325]; S-adenosyl-L-homocysteine [PMID 2596825, 12590576]; L-cystathionine [PMID 681363, 9790750].
hydroquinone is used to produce (S)-dihydroorotic acid, 1,4-benzoquinone, 4-hydroxyphenyl acetate, L-proline, succinic acid.
inosine is used to produce IMP, adenosine, alpha-D-ribose 1-phosphate; hypoxanthine [PMID 2104852, 3029074, 6087295, 6771276, 9305963, 14706628].
5-methyltetrahydropteroyltri-L-glutamic acid is used to produce L-methionine, tetrahydropteroyltri-L-glutamic acid.
FMN is used to produce CTP, riboflavin.
dUMP is used to produce dTMP, dihydrofolic acid.
dUTP is used to produce CMP, dUDP, dUMP, uridine 5'-monophosphate.
cortisol is used to produce cortisone [PMID 1885595, 2889032, 7859916, 11673786, 15466942].
UDP is used to produce (2S)-2-hydroxy monocarboxylic acid, 1,10-phenanthroline, 1-phosphatidyl-1D-myo-inositol, Ceramide, D-glucosyl-N-acylsphingosine, G00015, GA2, Gb4Cer, N(4)-\{N-acetyl-beta-D-glucosaminyl-(1->2)-alpha-D-mannosyl-(1->3)-[N-acetyl-beta-D-glucosaminyl-(1->2)-alpha-D-mannosyl-(1->6)]-beta-D-mannosyl-(1->4)-N-acetyl-beta-D-glucosaminyl-(1->4)-[alpha-L-fucosyl-(1->6)]-N-acetyl-beta-D-glucosaminyl\}-L-asparagine, N(4)-\{beta-D-GlcNAc-(1->2)-[beta-D-GlcNAc-(1->4)]-alpha-D-Man-(1->3)-[beta-D-GlcNAc-(1->2)-[beta-D-GlcNAc-(1->6)]-alpha-D-Man-(1->6)]-beta-D-Man-(1->4)-beta-D-GlcNAc-(1->4)-beta-D-GlcNAc\}-L-Asn residue, N(4)-\{beta-D-GlcNAc-(1->2)-[beta-D-GlcNAc-(1->4)]-alpha-D-Man-(1->3)-[beta-D-GlcNAc-(1->2)-alpha-D-Man-(1->6)]-beta-D-Man-(1->4)-beta-D-GlcNAc-(1->4)-beta-D-GlcNAc\}-L-Asn residue, N(4)-\{beta-D-GlcNAc-(1->2)-alpha-D-Man-(1->3)-[alpha-D-Man-(1->6)]-beta-D-Man-(1->4)-beta-D-GlcNAc-(1->4)-beta-D-GlcNAc\}-Asn residue, N(4)-\{beta-D-GlcNAc-(1->2)-alpha-D-Man-(1->3)-[beta-D-GlcNAc-(1->2)-alpha-D-Man-(1->6)]-beta-D-Man-(1->4)-beta-D-GlcNAcl-(1->4)-beta-D-GlcNAc\}-Asn residue, N-\{alpha-Man-(1->3)-[alpha-Man-(1->3)-[alpha-Man-(1->6)]-alpha-Man-(1->6)]-beta-Man-(1->4)-beta-GlcNAc-(1->4)-beta-GlcNac\}-L-Asn residue, N-acetyl-D-glucosaminyldiphosphodolichol, N-acetylneuraminyl-(2->8)-N-acetylneuraminyl-(2->8)-N-acetylneuraminyl-(2->3)-beta-D-galactosyl-(1->4)-beta-D-glucosyl-(1<->1')-N-acylsphingosine, Protein serine, UDP-D-galactose, UDP-D-glucose, UDP-N-acetyl-alpha-D-glucosamine, UDP-N-acetylgalactosamine, UDP-alpha-D-galactose, UDP-alpha-D-glucuronic acid, UDPglucose, alpha-D-galactosyl-(1->4)-beta-D-galactosyl-(1->4)-beta-D-glucosylceramide, alpha-N-Acetyl-D-glucosaminyl-(1->4)-beta-D-glucuronosyl-(1->3)-beta-D-galactosyl-(1->3)-beta-D-galactosyl-(1->4)-beta-D-xylosylproteoglycan, alpha-N-acetylneuraminyl-(2->3)-beta-D-galactosyl-(1->4)-beta-D-glucosyl-(1<->1')-ceramide, alpha-Neu5NAc-(2->8)-alpha-Neu5NAc-(2->3)-beta-D-Gal-(1->4)-beta-D-Glc-(1<->1')-Cer, beta-D-GalNAc-(1->4)-[alpha-Neu5Ac-(2->3)]-beta-D-Gal-(1->4)-beta-D-Glc-(1<->1')-Cer, beta-D-GalNAc-(1->4)-[alpha-Neu5Ac-(2->8)-alpha-Neu5Ac-(2->3)]-beta-D-Gal-(1->4)-beta-D-Glc-(1<->1')-Cer, beta-D-GlcpA-(1->3)-beta-D-Galp-(1->3)-beta-D-Galp-(1->4)-beta-D-Xylp, beta-D-galactosyl-(1->4)-beta-D-glucosyl-(1<->1)-N-acylsphingosine, beta-GalNAc-(1->4)-[alpha-Neu5Ac-(2->8)-alpha-Neu5Ac-(2->8)-alpha-Neu5Ac-(2->3)]-beta-Gal-(1->4)-beta-Glc-(1->1')-Cer, dolichyl phosphate, GlcA-GlcNAc-GlcA-Gal-Gal-Xyl-Ser (heparan chain).
alpha-D-glucose 6-phosphate is used to produce ATP, alpha-D-glucose, alpha-D-glucose 1-phosphate, beta-D-glucose 6-phosphate.
carbamoyl phosphate is used to produce L-citrulline.
CTP is used to produce CDP, CDP-choline, CDP-diacylglycerol, CMP, CMP-2-aminoethylphosphonate, CMP-N-acetyl-beta-neuraminic acid, FMN, N-[(R)-4-phosphopantothenoyl]-L-cysteine, dolichyl phosphate.
glycocholic acid is used to produce choloyl-CoA, glycine.
N-acetylserotonin is used to produce acetyl-CoA, serotonin; S-adenosyl-L-homocysteine [PMID 8397829]; melatonin [PMID 7989373, 8397829].
5'-adenylyl sulfate is used to produce 3'-phospho-5'-adenylyl sulfate, adenosine 5'-monophosphate, sulfuric acid.
2'-deoxyadenosine 5'-monophosphate is used to produce 2'-deoxyadenosine, ATP.
lactose is used to produce D-Galactose; alpha-D-glucose [PMID 3897250, 7487100, 8951031, 12692040, 14616060, 19955176].
beta-D-glucose 6-phosphate is used to produce 6-O-phosphono-D-glucono-1,5-lactone, alpha-D-glucose 6-phosphate.
coniferol is used to produce guaiacyl lignin.
thymidine is used to produce dTMP.
glycerol is used to produce 1-monoglyceride, phosphatidylglycerol, sn-glycerol 3-phosphate.
cholesta-5,7-dien-3beta-ol is used to produce cholesterol [PMID 9465114, 14404284, 15670717, 26114596]; 5alpha-cholest-7-en-3beta-ol, 7-dehydrodesmosterol.
N-acetylputrescine is used to produce 4-acetamidobutanal, acetic acid, acetyl-CoA, ammonia, hydrogen peroxide, putrescine.
7,9-dihydro-1H-purine-2,6,8(3H)-trione is used to produce Xanthine.
methanol is used to produce Reduced cytochrome cL, hydrogen peroxide; formaldehyde [PMID 9806434, 10464338, 10777476, 11128434, 11762128, 12592711 and 1 more].
obtusifoliol is used to produce 4alpha-methyl-5alpha-ergosta-8,14,24(28)-trien-3beta-ol, formic acid.
3-phospho-D-glyceric acid is used to produce 3-Phospho-hydroxy-pyruvic acid.
L-gamma-glutamyl phosphate is used to produce ATP, L-glutamic acid.
dyspropterin is used to produce 6-lactoyl-5,6,7,8-tetrahydropterin [PMID 1883349, 2511841].
IDP is used to produce ITP, coenzyme A, succinic acid.
4,4-dimethyl-5alpha-cholesta-8,14,24-trien-3beta-ol is used to produce lanosterol [PMID 7946524, 11111101, 11969204]; 14-demethyllanosterol [PMID 7946524, 9878250, 11969204, 12618959, 16784888].
1,2-diacyl-sn-glycerol is used to produce 1-monoglyceride, 1-phosphatidyl-1D-myo-inositol 4,5-bisphosphate, CMP, Ceramide, Lecithin, phosphatidic acid; phosphatidylethanolamine [PMID 10191259, 12221122]; triglyceride [PMID 9756920, 11481335, 11672446, 14521909, 15364929, 15671038]; fatty acid [PMID 10348910, 19126434].
1D-myo-inositol 1,4-bisphosphate is used to produce 1D-myo-inositol 1,4,5-trisphosphate; 1D-myo-inositol 4-phosphate [PMID 8390685].
thymine is used to produce 5,6-dihydrothymine [PMID 1260500, 1512248, 8083224, 8221682, 8615641].
calcitriol is used to produce calcidiol.
7-methylguanosine 5'-phosphate(1+) is used to produce (3S)-citryl-CoA, CMP, N(4)-\{N-acetyl-beta-D-glucosaminyl-(1->2)-alpha-D-mannosyl-(1->3)-[N-acetyl-beta-D-glucosaminyl-(1->2)-alpha-D-mannosyl-(1->6)]-beta-D-mannosyl-(1->4)-N-acetyl-beta-D-glucosaminyl-(1->4)-[alpha-L-fucosyl-(1->6)]-N-acetyl-beta-D-glucosaminyl\}-L-asparagine, UDP-D-galactose, UDP-alpha-D-galactose, cytidine 5'-monophosphate.